Pathway figure: CD44: A Multifunctional Mediator of Cancer Progression
Paper: CD44: A Multifunctional Mediator of Cancer Progression. Malak Hassn Mesrati, et al. Biomolecules. 2021 Dec;11(12):1850. PMC8699317, F5
Possible Homo sapiens genes, matched automatically to the figure's text: KRAS, CD44, FGFR2, RAB7A, TWIST1, HAS2

Caption: Cancer-associated signalling pathways modulated by CD44. CD44 can upregulate EMT biomarkers, Snail1 and Zeb1, promoting proliferation and invasion. CD44 activates KRAS through the MAPK pathway, hence promoting tumour cell proliferation and survival. CD44 mediates invasion and metastasis by binding to HER2, leading to the inhibition of miR-139 and upregulation of CXCR4. There is positive crosstalk between CD44 and FGFR2 to maintain cancer stemness. CD44 regulates tumour cell proliferation, invasion and migration by modulating c-Src via AKT/GSK-3β signalling. CD44/VCAM-1 interaction promotes invasion signalling by the ezrin/PI3K pathway. CD44 binds to HA, resulting in stemness development via the PI3K/4EBP1/SOX2 pathway. Also, the HA/CD44 interaction can drive tumour invasion, metastasis and stemness through Src activating RAS/FAK/ERK pathways. Similarly, HA/CD44 stimulates the PI3K/AKT signalling pathway to increase therapeutic resistance. CD44 can sustain EGFR and AKT signalling by inhibition of Rab7A, leading to therapeutic resistance. CD44 promotes the expression of HAS2 by activating the PI3K/AKT signalling pathway. HAS2 further enhances CD44-mediated PI3K/AKT signalling, thus creating a positive feedback loop that drives tumour cell resistance and survival. CD44 can stabilise the cystine/glutamate antiporter (xCT), leading to increased GSH and decreased ROS levels, which, in turn, results in tumour cell proliferation and therapeutic resistance mediated by suppression of the p38 pathway. CD44 regulates tumour cell proliferation by the Wnt/β-catenin signalling pathway. CD44 can promote invasion and migration through the activation of the Hippo-YAP oncogene signalling pathway. CD44 mediates tumour cells resistance by upregulating Twist1 and AKT signalling. CD44-ICD binds to CREB, enhances S133 phosphorylation and enriches CREB recruitment to the cyclin D1 promoter, thus promoting cyclin D1 activity, resulting in cell proliferation. CD44-ICD is released in a hypoxic environment and binds to HIF-2α leading to induced stemness. Abbreviations: EMT, epithelial–mesenchymal transition; HER2, human epidermal growth factor receptor 2; CXCR4, C-X-C chemokine receptor type 4; FGFR2, fibroblast growth factor receptor 2; EGFR, epidermal growth factor receptor; HAS2, hyaluronan synthase 2; GSH, glutathione; ROS, reactive oxygen species; CD44-ICD, CD44 intracellular domain; CREB, cAMP response element-binding; HIF-2α, hypoxia-inducible factors 2 alpha.
